Tetrahydrofolate interconversion in Chlamydia pneumoniae (Chlamydophila pneumoniae)

Class: One-carbon metabolism

Member: Bifunctional protein FolD, gene folD (CPn_0335), UniProt Q9Z8K3, EC 1.5.1.5, 3.5.4.9
  (6R)-5,10-methylene-5,6,7,8-tetrahydrofolate + NADP(+) = (6R)-5,10-methenyltetrahydrofolate + NADPH [RHEA:22812]
  (6R)-5,10-methenyltetrahydrofolate + H2O = (6R)-10-formyltetrahydrofolate + H(+) [RHEA:23700]
  Evidence for the pathway: by sequence model
Member: Serine hydroxymethyltransferase, gene glyA (CPn_0521), UniProt Q9Z831, EC 2.1.2.1
  (6R)-5,10-methylene-5,6,7,8-tetrahydrofolate + glycine + H2O = (6S)-5,6,7,8-tetrahydrofolate + L-serine [RHEA:15481]
  Cofactors: pyridoxal 5'-phosphate
  Location: Cytoplasm
  Function: Catalyzes the reversible interconversion of serine and glycine with tetrahydrofolate (THF) serving as the one-carbon carrier. This reaction serves as the major source of one-carbon groups required for the biosynthesis of purines, thymidylate, methionine, and other important biomolecules. Also exhibits THF-independent aldolase activity toward beta-hydroxyamino acids, producing glycine and aldehydes, via a retro-aldol mechanism.
  Evidence for the pathway: by sequence model
